L-threonine biosynthesis in Alkaliphilus oremlandii (strain OhILAs) (Clostridium oremlandii (strain OhILAs))

Class: Amino-acid biosynthesis

Sub-pathway: L-threonine from L-aspartate
Step 4 of 5: Homoserine kinase, gene thrB (Clos_1955), UniProt A8MI61, EC 2.7.1.39
  L-homoserine + ATP = O-phospho-L-homoserine + ADP + H(+) [RHEA:13985]
  Location: Cytoplasm
  Evidence for the pathway: by sequence model
